fusarenon-X
Neogale vison, Comparative Toxicogenomics Database, MeSH C002469

Fusarenon-X results in increased expression of protein:
- PYY (PMID 37286030)

Effects on cell and tissue processes:
- fusarenon-X affects serotonin metabolic process, in Plasma (PMID 37286030)
- [fusarenon-X affects serotonin metabolic process] which results in increased abundance of Serotonin, in Plasma (PMID 37286030)
